H4C12 (histone cluster 1, H4k)
Signalling relations curated in SPIKE. Organism: Homo sapiens.

- Member of: H4 (family)
- Interacts with: TAF1 (IP) [PMID 16713569]